MNXR166014: pyrrolysine--tRNA(Pyl) ligase

Reaction: tRNA(Pyl) + ATP + L-pyrrolysine = L-pyrrolysyl-tRNA(Pyl) + diphosphate + AMP
Not balanced or not checked.
Compounds:
- tRNA(Pyl) (MNXM1091303; rheaG:9720)
- ATP (MNXM3; chebi:30616), C10H12N5O13P3, charge -4, SMILES NC1=NC=NC2=C1N=CN2[C@@H]1O[C@H](COP(=O)([O-])OP(=O)([O-])OP(=O)([O-])[O-])[C@@H](O)[C@H]1O
- L-pyrrolysine (MNXM739964; chebi:58499), C12H21N3O3, charge 0, SMILES C[C@@H]1CC=N[C@H]1C(=O)NCCCC[C@H]([NH3+])C(=O)[O-]
- L-pyrrolysyl-tRNA(Pyl) (MNXM1091304; rheaG:9721)
- diphosphate (MNXM11; chebi:33019), HO7P2, charge -3, SMILES [H]OP(=O)([O-])OP(=O)([O-])[O-]
- AMP (MNXM728294; chebi:456215), C10H12N5O7P, charge -2, SMILES NC1=NC=NC2=C1N=CN2[C@@H]1O[C@H](COP(=O)([O-])[O-])[C@@H](O)[C@H]1O
EC numbers: 6.1.1.26 (pyrrolysine--tRNA(Pyl) ligase)

The same reaction in each source database:
- Rhea 19277: tRNA(Pyl) + L-pyrrolysine + ATP = L-pyrrolysyl-tRNA(Pyl) + AMP + diphosphate
